ABTB1 (ankyrin repeat and BTB (POZ) domain containing 1)
Signalling relations curated in SPIKE. Organism: Homo sapiens.

Interacts with: SMAD9 (IP) [PMID 15231748, 16189514]; SMAD2 (Y2H) [PMID 15231748]